Curated chemical-gene interactions, Comparative Toxicogenomics Database
Organism: Homo sapiens

The compound results in increased expression of mRNA:
- DDIT3, EDEM1, FOS, GCLM, HSPA5, JUN, JUNB (PMID 23883479)
- HOXB7, HOXB9, NEUROG2, OLIG3, PAX6 (PMID 31711903)

The compound results in decreased expression of mRNA:
- ALDH1A2, EYA1, FOXC2, MEOX1, MESP2, PAX3, TCF15, UNCX (PMID 31711903)
- HDC (PMID 16849647)

The compound results in increased cleavage of protein:
- CASP3, CASP7 (PMID 23883479)
- CASP9, PARP1 (PMID 26549707)

The compound results in increased expression of protein:
- FOS, JUN, JUNB (PMID 23883479)

The compound results in decreased phosphorylation of protein:
- ABL1, CRKL (PMID 23883479)

The compound results in decreased phosphorylation of protein mutant form:
- ABL1, BCR (PMID 19878872)

The compound results in decreased expression of protein:
- ATF6 (PMID 23883479)
- BCL2 (PMID 26549707)

The compound results in increased activity of protein:
- CASP3, CASP7 (PMID 23707608)

The compound results in increased secretion of protein:
- GPT (PMID 29655783)
- TP53 (PMID 29370077)

The compound results in decreased activity of protein:
- KCNH2 (PMID 23707608)
- UGT1A1 (PMID 26875642)

The compound results in increased phosphorylation of protein:
- ACACA (PMID 23707608)

The compound results in decreased expression of protein modified form:
- KCNH2 (PMID 35680041)

The compound results in increased expression of mRNA alternative form:
- XBP1 (PMID 23883479)

Interactions in context:
- ABCB1 protein affects the susceptibility to the compound (PMID 28623111)
- the compound inhibits the reaction [ABCC10 protein results in decreased abundance of and results in increased secretion of Paclitaxel] (PMID 19841739)
- the compound inhibits the reaction [ABCC10 protein results in decreased susceptibility to Paclitaxel] (PMID 19841739)
- the compound inhibits the reaction [ABCC10 protein results in decreased susceptibility to Vincristine] (PMID 19841739)
- ABCG2 protein affects the susceptibility to the compound (PMID 24954033)
- [the compound co-treated with Arsenic Trioxide] results in decreased phosphorylation of ABL1 protein (PMID 23883479)
- the compound inhibits the reaction [ABL1 protein mutant form results in increased phosphorylation of CRKL protein] (PMID 19878872)
- the compound inhibits the reaction [ABL1 protein results in increased phosphorylation of ABL1 protein] (PMID 19878872)
- the compound inhibits the reaction [[BCR protein mutant form binds to ABL1 protein mutant form] which results in increased chemical synthesis of Histamine] (PMID 16849647)
- the compound inhibits the reaction [[BCR protein mutant form binds to ABL1 protein mutant form] which results in increased expression of HDC mRNA] (PMID 16849647)
- [Arsenic Trioxide co-treated with the compound] affects the expression of AP2M1 mRNA (PMID 28786057)
- Arsenic Trioxide promotes the reaction [the compound results in decreased expression of ATF6 protein] (PMID 23883479)
- benzoylcarbonyl-aspartyl-glutamyl-valyl-aspartyl-fluoromethyl ketone inhibits the reaction [the compound results in increased cleavage of CASP3 protein] (PMID 26549707)
- benzyloxycarbonyl-valyl-alanyl-aspartic acid analog inhibits the reaction [the compound results in increased cleavage of CASP3 protein] (PMID 26549707)
- [Arsenic Trioxide co-treated with the compound] affects the expression of CLTC mRNA (PMID 28786057)
- [the compound co-treated with Arsenic Trioxide] results in decreased phosphorylation of CRKL protein (PMID 23883479)
- Arsenic Trioxide promotes the reaction [the compound results in increased expression of DDIT3 mRNA] (PMID 23883479)
- [Arsenic Trioxide co-treated with the compound] affects the expression of DNM2 mRNA (PMID 28786057)
- Arsenic Trioxide promotes the reaction [the compound results in increased expression of EDEM1 mRNA] (PMID 23883479)
- [Arsenic Trioxide co-treated with the compound] affects the expression of FCER1G mRNA (PMID 28786057)
- Arsenic Trioxide promotes the reaction [the compound results in increased expression of FOS mRNA] (PMID 23883479)
- Arsenic Trioxide promotes the reaction [the compound results in increased expression of FOS protein] (PMID 23883479)
- Arsenic Trioxide promotes the reaction [the compound results in increased expression of GCLM mRNA] (PMID 23883479)
- Arsenic Trioxide promotes the reaction [the compound results in increased expression of HSPA5 mRNA] (PMID 23883479)
- Arsenic Trioxide promotes the reaction [the compound results in increased expression of JUN mRNA] (PMID 23883479)
- Arsenic Trioxide promotes the reaction [the compound results in increased expression of JUN protein] (PMID 23883479)
- the compound results in increased expression of and results in increased phosphorylation of JUN protein (PMID 23883479)
- Arsenic Trioxide promotes the reaction [the compound results in increased expression of JUNB mRNA] (PMID 23883479)
- Arsenic Trioxide promotes the reaction [the compound results in increased expression of JUNB protein] (PMID 23883479)
- N-butanoylsphingosine inhibits the reaction [the compound results in decreased expression of KCNH2 protein modified form] (PMID 35680041)
- the compound results in decreased expression of and results in decreased activity of KCNH2 protein (PMID 35680041)
- benzoylcarbonyl-aspartyl-glutamyl-valyl-aspartyl-fluoromethyl ketone inhibits the reaction [the compound results in increased cleavage of PARP1 protein] (PMID 26549707)
- benzyloxycarbonyl-valyl-alanyl-aspartic acid analog inhibits the reaction [the compound results in increased cleavage of PARP1 protein] (PMID 26549707)
- [Arsenic Trioxide co-treated with the compound] affects the expression of SEC24B mRNA (PMID 28786057)

Effects on cell and tissue processes:
- the compound results in increased activation of cysteine-type endopeptidase activity involved in apoptotic process, in Hepatocytes, Cells, Cultured (PMID 29655783)
- the compound results in increased apoptotic DNA fragmentation, in Ovary, Cell Line, Tumor (PMID 26549707)
- the compound results in decreased ATP biosynthetic process, in Hepatocytes, Cells, Cultured (PMID 29655783)
- benzoylcarbonyl-aspartyl-glutamyl-valyl-aspartyl-fluoromethyl ketone inhibits the reaction [the compound results in increased cell death], in Ovary, Cell Line, Tumor (PMID 26549707)
- benzyloxycarbonyl-leucyl-glutamyl-histidyl-aspartic acid fluoromethyl ketone inhibits the reaction [the compound results in increased cell death], in Ovary, Cell Line, Tumor (PMID 26549707)
- benzyloxycarbonyl-valyl-alanyl-aspartic acid analog inhibits the reaction [the compound results in increased cell death], in Ovary, Cell Line, Tumor (PMID 26549707)
- the compound results in increased cell death, in Eosinophils, Cell Line, Tumor (PMID 17915318)
- the compound results in increased cell death, in Ovary, Cell Line, Tumor (PMID 26549707)
- pyrazolanthrone promotes the reaction [the compound results in increased cell death], in Ovary, Cell Line, Tumor (PMID 26549707)
- Tretinoin promotes the reaction [the compound results in increased cell death], in Eosinophils, Cell Line, Tumor (PMID 17915318)
- the compound affects cell differentiation, in Embryo, Mammalian, Stem Cells (PMID 31711903)
- the compound results in decreased cell population proliferation, in Lung, Fibroblasts (PMID 20579391)
- the compound results in decreased cell population proliferation, in Ovary, Cell Line, Tumor (PMID 26549707)
- pyrazolanthrone promotes the reaction [the compound results in decreased cell population proliferation], in Ovary, Cell Line, Tumor (PMID 26549707)
- the compound results in increased hydrogen peroxide biosynthetic process, in Ovary, Cell Line, Tumor (PMID 26549707)
- the compound results in increased positive regulation of apoptotic process, in Cell Line, Tumor (PMID 23883479)
- N-butanoylsphingosine inhibits the reaction [the compound affects regulation of heart contraction], in Induced Pluripotent Stem Cells, Myocytes, Cardiac, Cells, Cultured (PMID 35680041)
- the compound affects regulation of heart contraction, in Induced Pluripotent Stem Cells, Myocytes, Cardiac, Cells, Cultured (PMID 35680041)
- the compound affects regulation of mitochondrial membrane potential, in Ovary, Cell Line, Tumor (PMID 26549707)
- [Arsenic Trioxide affects response to antineoplastic agent] which results in decreased susceptibility to the compound, in Myeloid Progenitor Cells, Cell Line, Tumor (PMID 33070465)
- [Sirolimus results in increased response to antineoplastic agent] which results in increased susceptibility to the compound, in Myeloid Progenitor Cells, Cell Line, Tumor (PMID 33070465)
- the compound results in decreased sarcomere organization, in Pluripotent Stem Cells, Myocytes, Cardiac (PMID 31533062)
- the compound results in decreased xenobiotic glucuronidation, in Microsomes, Liver (PMID 37797876)
- the compound results in decreased xenobiotic glucuronidation, in Intestines, Microsomes (PMID 37797876)
- [the compound results in decreased xenobiotic glucuronidation] which results in decreased glucuronidation of pectolinarigenin, in Microsomes, Liver (PMID 37797876)
- [the compound results in decreased xenobiotic glucuronidation] which results in decreased glucuronidation of pectolinarigenin, in Intestines, Microsomes (PMID 37797876)

Compound: nilotinib (MeSH C498826)
